RNA (cpd11613) in ModelSEED biochemistry

formula C15H22O19P3R3, charge -4, mass 603.0

Synonyms: (Ribonucleotide)m; (Ribonucleotide)n; (Ribonucleotide)n+m; RNA(linear); RNA(n+1); RNAn; RNAn+1; Ribonucleic acid

KEGG C00046

Formed in:
- 240 ATP + 26.2 AMP + 20 CMP + 21.6 UMP + 32.2 GMP <=> 240 ADP + 240 Phosphate + 100 RNA (rxn11297)
- NTP + RNA(N) <=> PPi + RNA (rxn49398)
Consumed in:
- ATP + RNA <=> PPi + AMP + RNA(circular) (rxn05841, EC 6.5.1.3)
- Phosphate + RNA <=> NDP + RNA(N) (rxn49453)